# UDP-2-acetamido-4-dehydro-2,6-dideoxyglucose
KEGG compound C04613
Also called: UDP-2-acetamido-2,6-dideoxy-alpha-D-xylo-hexos-4-ulose; UDP-2-acetamido-2,6-dideoxy-alpha-D-xylo-hex-4-ulose; UDP-2-acetamido-2,6-dideoxy-alpha-D-xylohex-4-ulose; UDP-4-keto-6-deoxy-GlcNAc

## Properties
- Formula: C17H25N3O16P2
- Exact mass: 589.0710
- Mol weight: 589.34

## Reactions
- UDP-2-acetamido-4-amino-2,4,6-trideoxy-alpha-D-glucose + 2-Oxoglutarate <=> UDP-2-acetamido-4-dehydro-2,6-dideoxyglucose + L-Glutamate (R04529, EC 2.6.1.34)
- UDP-N-acetyl-alpha-D-glucosamine <=> UDP-2-acetamido-4-dehydro-2,6-dideoxyglucose + H2O (R10266, EC 4.2.1.135)
- UDP-2-acetamido-2,6-dideoxy-beta-L-arabino-hexos-4-ulose <=> UDP-2-acetamido-4-dehydro-2,6-dideoxyglucose (R12554, EC 5.1.3.-)
- UDP-2-acetamido-4-dehydro-2,6-dideoxyglucose <=> UDP-2-acetamido-2,6-dideoxy-alpha-D-galactose (R12555)
- UDP-2-acetamido-4-dehydro-2,6-dideoxyglucose + NADPH + H+ <=> UDP-2-acetamido-2,6-dideoxy-alpha-D-glucose + NADP+ (R12556, EC 1.1.1.426, 1.1.1.-)
- UDP-2-acetamido-4-dehydro-2,6-dideoxyglucose + NADH + H+ <=> UDP-2-acetamido-2,6-dideoxy-alpha-D-glucose + NAD+ (R12760, EC 1.1.1.426)
- UDP-2-acetamido-4-dehydro-2,6-dideoxyglucose + L-Glutamate <=> UDP-AATGal + 2-Oxoglutarate (R12906, EC 2.6.1.-)
- UDP-2-acetamido-4-dehydro-2,6-dideoxyglucose <=> UDP-2-acetamido-4-amino-2,4,6-trideoxy-D-galactose (R13087)
- UDP-2-acetamido-4-dehydro-2,6-dideoxyglucose + L-Glutamate <=> UDP-2-acetamido-4-amino-2,4,6-trideoxy-D-galactose + 2-Oxoglutarate (R13442, EC 2.6.1.-)

## Pathways
- O-Antigen nucleotide sugar biosynthesis (map00541)
- Teichoic acid biosynthesis (map00552)
- Metabolic pathways (map01100)
- Biosynthesis of nucleotide sugars (map01250)

## Modules
- UDP-QuiNAc biosynthesis, UDP-GlcNAc => UDP-QuiNAc (M01009)
- UDP-BacNAc4NAc biosynthesis, UDP-GlcNAc => UDP-BacNAc4NAc (M01010)
- CMP-Leg5Ac7Ala biosynthesis, UDP-GlcNAc => CMP-Leg5Ac7Ala (M01012)
- UDP-D-FucNAc biosynthesis, UDP-GlcNAc => UDP-D-FucNAc (M01032)
- UDP-yelosamine biosynthesis, UDP-GlcNAc => UDP-yelosamine (M01033)
- UDP-D-FucNAc4N biosynthesis, UDP-GlcNAc => UDP-D-FucNAc4N (M01037)

## Comment
- UDP-2-acetamido-2,6-dideoxy-alpha-D-xylo-hex-4-ulose is named incorrectly.

## Cross-references
- PubChem: 7204
- ChEBI: 17867 62420
- PDB-CCD: UD7[PDBj]
- J-GLOBAL: J2.752.243B
